Pyridoxine 5'-phosphate biosynthesis in Stenotrophomonas maltophilia (strain R551-3)

Class: Cofactor biosynthesis

Sub-pathway: pyridoxine 5'-phosphate from D-erythrose 4-phosphate
Step 3 of 5: Phosphoserine aminotransferase, gene serC (Smal_2540), UniProt B4SP45, EC 2.6.1.52
  O-phospho-L-serine + 2-oxoglutarate = 3-phosphooxypyruvate + L-glutamate [RHEA:14329]
  4-(phosphooxy)-L-threonine + 2-oxoglutarate = (R)-3-hydroxy-2-oxo-4-phosphooxybutanoate + L-glutamate [RHEA:16573]
  Cofactors: pyridoxal 5'-phosphate
  Location: Cytoplasm
  Evidence for the pathway: by sequence model
Step 4 of 5: 4-hydroxythreonine-4-phosphate dehydrogenase, gene pdxA (Smal_0669), UniProt B4SK42, EC 1.1.1.262
  4-(phosphooxy)-L-threonine + NAD(+) = 3-amino-2-oxopropyl phosphate + CO2 + NADH [RHEA:32275]
  Cofactors: Zn(2+), Mg(2+), Co(2+)
  Location: Cytoplasm
  Function: Catalyzes the NAD(P)-dependent oxidation of 4-(phosphooxy)-L-threonine (HTP) into 2-amino-3-oxo-4-(phosphooxy)butyric acid which spontaneously decarboxylates to form 3-amino-2-oxopropyl phosphate (AHAP).
  Evidence for the pathway: by sequence model
